EC 5.2.1 (BRENDA)
KEGG pathways: Biosynthesis of secondary metabolites; Carotenoid biosynthesis; Geraniol degradation
MetaCyc pathways: abscisic acid biosynthesis; abscisic acid biosynthesis shunt; coumarin biosynthesis (via 2-coumarate); neoxanthin biosynthesis; phycocyanobilin biosynthesis; phycoerythrobilin biosynthesis I; phycoerythrobilin biosynthesis II; phycourobilin biosynthesis; phycoviolobilin biosynthesis; phytochromobilin biosynthesis; superpathway of scopolin and esculin biosynthesis; syringate degradation